2-(7-(3,4-dimethoxyphenyl)imidazo(1,2-c)pyrimidin-5-ylamino)nicotinamide
Mus musculus, Comparative Toxicogenomics Database, MeSH C477642

Interactions in context:
- 2-(7-(3,4-dimethoxyphenyl)imidazo(1,2-c)pyrimidin-5-ylamino)nicotinamide inhibits the reaction [lipopolysaccharide, Escherichia coli O111 B4 results in increased expression of AIF1 protein] (PMID 35681471)
- 2-(7-(3,4-dimethoxyphenyl)imidazo(1,2-c)pyrimidin-5-ylamino)nicotinamide inhibits the reaction [lipopolysaccharide, Escherichia coli O111 B4 results in increased expression of BCL2L11 protein] (PMID 35681471)
- 2-(7-(3,4-dimethoxyphenyl)imidazo(1,2-c)pyrimidin-5-ylamino)nicotinamide inhibits the reaction [lipopolysaccharide, Escherichia coli O111 B4 results in increased expression of CCL2 protein] (PMID 35681471)
- 2-(7-(3,4-dimethoxyphenyl)imidazo(1,2-c)pyrimidin-5-ylamino)nicotinamide inhibits the reaction [lipopolysaccharide, Escherichia coli O111 B4 results in increased expression of CCL4 protein] (PMID 35681471)
- 2-(7-(3,4-dimethoxyphenyl)imidazo(1,2-c)pyrimidin-5-ylamino)nicotinamide inhibits the reaction [lipopolysaccharide, Escherichia coli O111 B4 results in increased expression of CXCL10 protein] (PMID 35681471)
- 2-(7-(3,4-dimethoxyphenyl)imidazo(1,2-c)pyrimidin-5-ylamino)nicotinamide inhibits the reaction [lipopolysaccharide, Escherichia coli O111 B4 results in increased expression of CYCS protein] (PMID 35681471)
- 2-(7-(3,4-dimethoxyphenyl)imidazo(1,2-c)pyrimidin-5-ylamino)nicotinamide inhibits the reaction [lipopolysaccharide, Escherichia coli O111 B4 results in decreased expression of DLG4 protein] (PMID 35681471)
- 2-(7-(3,4-dimethoxyphenyl)imidazo(1,2-c)pyrimidin-5-ylamino)nicotinamide inhibits the reaction [lipopolysaccharide, Escherichia coli O111 B4 results in increased expression of IL1B mRNA] (PMID 35681471)
- 2-(7-(3,4-dimethoxyphenyl)imidazo(1,2-c)pyrimidin-5-ylamino)nicotinamide inhibits the reaction [lipopolysaccharide, Escherichia coli O111 B4 results in increased expression of IL1B protein] (PMID 35681471)
- 2-(7-(3,4-dimethoxyphenyl)imidazo(1,2-c)pyrimidin-5-ylamino)nicotinamide inhibits the reaction [lipopolysaccharide, Escherichia coli O111 B4 results in increased expression of IL1RN protein] (PMID 35681471)
- 2-(7-(3,4-dimethoxyphenyl)imidazo(1,2-c)pyrimidin-5-ylamino)nicotinamide inhibits the reaction [lipopolysaccharide, Escherichia coli O111 B4 results in increased expression of IL6 mRNA] (PMID 35681471)
- 2-(7-(3,4-dimethoxyphenyl)imidazo(1,2-c)pyrimidin-5-ylamino)nicotinamide inhibits the reaction [lipopolysaccharide, Escherichia coli O111 B4 results in increased expression of NOS2 mRNA] (PMID 35681471)
- 2-(7-(3,4-dimethoxyphenyl)imidazo(1,2-c)pyrimidin-5-ylamino)nicotinamide inhibits the reaction [lipopolysaccharide, Escherichia coli O111 B4 results in increased expression of NOS2 protein] (PMID 35681471)
- 2-(7-(3,4-dimethoxyphenyl)imidazo(1,2-c)pyrimidin-5-ylamino)nicotinamide inhibits the reaction [lipopolysaccharide, Escherichia coli O111 B4 results in increased expression of PTGS2 mRNA] (PMID 35681471)
- 2-(7-(3,4-dimethoxyphenyl)imidazo(1,2-c)pyrimidin-5-ylamino)nicotinamide inhibits the reaction [lipopolysaccharide, Escherichia coli O111 B4 results in increased expression of PTGS2 protein] (PMID 35681471)
- 2-(7-(3,4-dimethoxyphenyl)imidazo(1,2-c)pyrimidin-5-ylamino)nicotinamide inhibits the reaction [lipopolysaccharide, Escherichia coli O111 B4 results in increased phosphorylation of RELA protein] (PMID 35681471)
- 2-(7-(3,4-dimethoxyphenyl)imidazo(1,2-c)pyrimidin-5-ylamino)nicotinamide inhibits the reaction [lipopolysaccharide, Escherichia coli O111 B4 results in decreased expression of SNAP25 protein] (PMID 35681471)
- 2-(7-(3,4-dimethoxyphenyl)imidazo(1,2-c)pyrimidin-5-ylamino)nicotinamide inhibits the reaction [lipopolysaccharide, Escherichia coli O111 B4 results in increased expression of SYK protein] (PMID 35681471)
- 2-(7-(3,4-dimethoxyphenyl)imidazo(1,2-c)pyrimidin-5-ylamino)nicotinamide inhibits the reaction [lipopolysaccharide, Escherichia coli O111 B4 results in decreased expression of SYP protein] (PMID 35681471)
- 2-(7-(3,4-dimethoxyphenyl)imidazo(1,2-c)pyrimidin-5-ylamino)nicotinamide inhibits the reaction [lipopolysaccharide, Escherichia coli O111 B4 results in increased expression of TNF mRNA] (PMID 35681471)
- 2-(7-(3,4-dimethoxyphenyl)imidazo(1,2-c)pyrimidin-5-ylamino)nicotinamide inhibits the reaction [lipopolysaccharide, Escherichia coli O111 B4 results in increased expression of TNF protein] (PMID 35681471)

Effects on cell and tissue processes:
- 2-(7-(3,4-dimethoxyphenyl)imidazo(1,2-c)pyrimidin-5-ylamino)nicotinamide inhibits the reaction [lipopolysaccharide, Escherichia coli O111 B4 affects cognition] (PMID 35681471)
- 2-(7-(3,4-dimethoxyphenyl)imidazo(1,2-c)pyrimidin-5-ylamino)nicotinamide inhibits the reaction [lipopolysaccharide, Escherichia coli O111 B4 results in increased microglial cell activation], in Cerebral Cortex (PMID 35681471)
- 2-(7-(3,4-dimethoxyphenyl)imidazo(1,2-c)pyrimidin-5-ylamino)nicotinamide inhibits the reaction [lipopolysaccharide, Escherichia coli O111 B4 results in increased microglial cell activation], in Hippocampus (PMID 35681471)
- 2-(7-(3,4-dimethoxyphenyl)imidazo(1,2-c)pyrimidin-5-ylamino)nicotinamide inhibits the reaction [lipopolysaccharide, Escherichia coli O111 B4 results in increased neuron death], in Cerebral Cortex, Neurons (PMID 35681471)
- 2-(7-(3,4-dimethoxyphenyl)imidazo(1,2-c)pyrimidin-5-ylamino)nicotinamide inhibits the reaction [lipopolysaccharide, Escherichia coli O111 B4 results in increased neuron death], in CA1 Region, Hippocampal, Neurons (PMID 35681471)
- 2-(7-(3,4-dimethoxyphenyl)imidazo(1,2-c)pyrimidin-5-ylamino)nicotinamide inhibits the reaction [lipopolysaccharide, Escherichia coli O111 B4 results in increased neuron death], in CA3 Region, Hippocampal, Neurons (PMID 35681471)
- 2-(7-(3,4-dimethoxyphenyl)imidazo(1,2-c)pyrimidin-5-ylamino)nicotinamide inhibits the reaction [[lipopolysaccharide, Escherichia coli O111 B4 affects nitrite transport] which results in increased export of Nitrites], in Microglia, Cell Line, Extracellular Fluid (PMID 35681471)
- 2-(7-(3,4-dimethoxyphenyl)imidazo(1,2-c)pyrimidin-5-ylamino)nicotinamide inhibits the reaction [Vitamin A results in increased positive regulation of retinoic acid receptor signaling pathway], in Embryo, Mammalian, Fibroblasts, Cell Line (PMID 26820057)
